TRNA-queuosine biosynthesis in Shewanella sp. (strain MR-7)

Class: tRNA modification

Member: S-adenosylmethionine:tRNA ribosyltransferase-isomerase, gene queA (Shewmr7_1446), UniProt Q0HWR0, EC 2.4.99.17
  7-aminomethyl-7-carbaguanosine(34) in tRNA + S-adenosyl-L-methionine = epoxyqueuosine(34) in tRNA + adenine + L-methionine + 2 H(+) [RHEA:32155]
  Location: Cytoplasm
  Function: Transfers and isomerizes the ribose moiety from AdoMet to the 7-aminomethyl group of 7-deazaguanine (preQ1-tRNA) to give epoxyqueuosine (oQ-tRNA).
  Evidence for the pathway: by sequence model
Member: NADPH-dependent 7-cyano-7-deazaguanine reductase, gene queF (Shewmr7_2728), UniProt Q0HT42, EC 1.7.1.13
  7-aminomethyl-7-carbaguanine + 2 NADP(+) = 7-cyano-7-carbaguanine + 2 NADPH + 3 H(+) [RHEA:13409]
  Location: Cytoplasm
  Function: Catalyzes the NADPH-dependent reduction of 7-cyano-7-deazaguanine (preQ0) to 7-aminomethyl-7-deazaguanine (preQ1).
  Evidence for the pathway: by sequence model
Member: Queuine tRNA-ribosyltransferase, gene tgt (Shewmr7_1447), UniProt Q0HWQ9, EC 2.4.2.29
  7-aminomethyl-7-carbaguanine + guanosine(34) in tRNA = 7-aminomethyl-7-carbaguanosine(34) in tRNA + guanine [RHEA:24104]
  Cofactors: Zn(2+)
  Function: Catalyzes the base-exchange of a guanine (G) residue with the queuine precursor 7-aminomethyl-7-deazaguanine (PreQ1) at position 34 (anticodon wobble position) in tRNAs with GU(N) anticodons (tRNA-Asp, -Asn, -His and -Tyr). Catalysis occurs through a double-displacement mechanism. The nucleophile active site attacks the C1' of nucleotide 34 to detach the guanine base from the RNA, forming a covalent enzyme-RNA intermediate. The proton acceptor active site deprotonates the incoming PreQ1, allowing a nucleophilic attack on the C1' of the ribose to form the product. After dissociation, two additional enzymatic reactions on the tRNA convert PreQ1 to queuine (Q), resulting in the hypermodified nucleoside queuosine (7-(((4,5-cis-dihydroxy-2-cyclopenten-1-yl)amino)methyl)-7-deazaguanosine).
  Evidence for the pathway: by sequence model
